Glycogen biosynthesis in Alkalilimnicola ehrlichii (strain ATCC BAA-1101 / DSM 17681 / MLHE-1)

Class: Glycan biosynthesis

Member: Glycogen synthase, gene glgA (Mlg_0957), UniProt Q0AA27, EC 2.4.1.21
  [(1->4)-alpha-D-glucosyl](n) + ADP-alpha-D-glucose = [(1->4)-alpha-D-glucosyl](n+1) + ADP + H(+) [RHEA:18189]
  Evidence for the pathway: by sequence model
Member: 1,4-alpha-glucan branching enzyme GlgB, gene glgB (Mlg_0958), UniProt Q0AA26, EC 2.4.1.18
  Transfers a segment of a (1->4)-alpha-D-glucan chain to a primary hydroxy group in a similar glucan chain.
  Evidence for the pathway: by sequence model
Member: Glucose-1-phosphate adenylyltransferase 1, gene glgC1 (Mlg_0655), UniProt Q0AAX8, EC 2.7.7.27
  alpha-D-glucose 1-phosphate + ATP + H(+) = ADP-alpha-D-glucose + diphosphate [RHEA:12120]
  Function: Involved in the biosynthesis of ADP-glucose, a building block required for the elongation reactions to produce glycogen. Catalyzes the reaction between ATP and alpha-D-glucose 1-phosphate (G1P) to produce pyrophosphate and ADP-Glc.
  Evidence for the pathway: by sequence model
Member: Glucose-1-phosphate adenylyltransferase 2, gene glgC2 (Mlg_0959), UniProt Q0AA25, EC 2.7.7.27
  alpha-D-glucose 1-phosphate + ATP + H(+) = ADP-alpha-D-glucose + diphosphate [RHEA:12120]
  Function: Involved in the biosynthesis of ADP-glucose, a building block required for the elongation reactions to produce glycogen. Catalyzes the reaction between ATP and alpha-D-glucose 1-phosphate (G1P) to produce pyrophosphate and ADP-Glc.
  Evidence for the pathway: by sequence model
